# NAD+:protein-L-arginine ADP-D-ribosyltransferase
KEGG reaction R00555

Equation:
NAD+ + Protein-L-arginine <=> Nicotinamide + Protein-omega-N-(ADP-D-ribosyl)-L-arginine

Compounds:
  NAD+ (C00003, C21H28N7O14P2)
  Nicotinamide (C00153, C6H6N2O)
  Protein-L-arginine (C00613, C7H13N5O2R2)
  Protein-omega-N-(ADP-D-ribosyl)-L-arginine (C16011, C22H34N10O15P2R2)

Substrate-product pairs:
  NAD+ / Nicotinamide (RC00033)
  Protein-L-arginine / Protein-omega-N-(ADP-D-ribosyl)-L-arginine (RC00178)

Enzymes:
  NAD+---protein-arginine ADP-ribosyltransferase (EC 2.4.2.31)

Cross-references:
  RHEA: 19152
